EC 4.1.1.45: aminocarboxymuconate-semialdehyde decarboxylase (BRENDA) (part 2 of 2)
Reaction: 2-amino-3-(3-oxoprop-1-en-1-yl)but-2-enedioate = 2-aminomuconate semialdehyde + CO2

Protein in Sus scrofa: hog [Egashira 1996]; pig [Fukuoka 1999, Fukuoka 2002]
Natural substrates and products in Sus scrofa: 2-amino-3-(3-oxoprop-1-en-1-yl)but-2-enedioate -> ? (key enzyme of niacin synthesis from Trp) [Egashira 1996]; 2-amino-3-(3-oxoprop-1-en-1-yl)but-2-enedioate -> 2-aminomuconate semialdehyde + CO2 (key enzyme in the regulation of the tryptophan-nicotinamide adenine dinucleotide pathway) [Fukuoka 1999]; 2-amino-3-(3-oxoprop-1-en-1-yl)but-2-enedioate -> 2-aminomuconate-6-semialdehyde + CO2 (tryptophan-niacine pathway) [Fukuoka 2002]
Substrates and products in Sus scrofa: 2-amino-3-(3-oxoprop-1-en-1-yl)but-2-enedioate -> 2-aminomuconate semialdehyde + CO2 [Egashira 1996, Fukuoka 1999]; 2-amino-3-(3-oxoprop-1-en-1-yl)but-2-enedioate -> 2-aminomuconate-6-semialdehyde + CO2 [Fukuoka 2002]
Inhibitors (-) in Sus scrofa: diethyldicarbonate [Egashira 1996]; iodoacetamide [Egashira 1996]; Monoiodoacetic acid [Egashira 1996, Fukuoka 1999]; N-Acetylimidazole [Egashira 1996]; NEM [Egashira 1996]; PCMB [Egashira 1996]; p-chloromercuribenzoic acid [Fukuoka 1999]; p-chloromercuribenzoate [Fukuoka 2002]
KM in Sus scrofa: 0.0161 mM for 2-amino-3-(3-oxoprop-1-en-1-yl)but-2-enedioate [Egashira 1996, Fukuoka 1999]
Specific activity in Sus scrofa: 3.789 µmol/min/mg [Egashira 1996]
Source tissue in Sus scrofa: kidney [Egashira 1996]
Subunits in Sus scrofa: monomer (1 * 41000, SDS-PAGE) [Egashira 1996]
Molecular weight in Sus scrofa: 41000 Da (1 * 41000, SDS-PAGE) [Egashira 1996]; 58000 Da (gel filtration) [Egashira 1996]; 41000 Da [Fukuoka 1999]
pH optimum in Sus scrofa: 7.5 [Egashira 1996, Fukuoka 1999]
pH range in Sus scrofa: 6-9 (pH 6: about 40% of maximal activity, pH 9.0: about 35% of maximal activity) [Egashira 1996]
Storage in Sus scrofa: -20°C, 50 mM potassium phosphate buffer, pH 7.0, 0.14 M KCl, 5 mM 2-mercaptoethanol, 1 mM dithiothreitol, 1 mM EDTA, 20% glycerol, stable for at least 1 month [Egashira 1996]
Cloning in Sus scrofa: cDNA cloning [Fukuoka 1999]
Application in Sus scrofa: medicine (quinolinate, non-enzymatically derived from 2-amino-3-(3-oxoprop-2-enyl)-but-2-enedioate is a potent endogenous excitotoxin of neuronal cells, whose elevation in brain is implicated in the pathogenesis of various neurodegenerative disorders, ACMSD is the only known enzyme that can process ACMS to a benign catabolite and thus prevent the accumulation of quinolinate) [Fukuoka 2002]
Names used in Sus scrofa: ACMSDase [Fukuoka 1999]; alpha-amino-beta-carboxymuconate-epsilon-semialdehyde decarboxylase [Fukuoka 1999]; ACMSD [Fukuoka 2002]

Protein in Mus musculus: mouse [Fukuoka 1999]; Acmsd (Q8R519) (mouse, ICR strain) [Fukuoka 2002]; studied in [Fukuwatari 2004, Shin 2006]
Natural substrates and products in Mus musculus: 2-amino-3-(3-oxoprop-1-en-1-yl)but-2-enedioate -> 2-aminomuconate semialdehyde + CO2 (key enzyme in the regulation of the tryptophan-nicotinamide adenine dinucleotide pathway) [Fukuoka 1999]; 2-amino-3-(3-oxoprop-1-en-1-yl)but-2-enedioate -> 2-aminomuconate-6-semialdehyde + CO2 (tryptophan-niacine pathway) [Fukuoka 2002]
Substrates and products in Mus musculus: 2-amino-3-(3-oxoprop-1-en-1-yl)but-2-enedioate -> 2-aminomuconate semialdehyde + CO2 [Fukuoka 1999]; 2-amino-3-(3-oxoprop-1-en-1-yl)but-2-enedioate -> 2-aminomuconate-6-semialdehyde + CO2 [Fukuoka 2002, Fukuwatari 2004]; 2-amino-3-(3-oxoprop-2-enyl)-but-2-enedioate -> 2-aminomuconate-6-semialdehyde + CO2 [Shin 2006]
Activators (+) in Mus musculus: hepatocyte nuclear factor 4alpha (gene expression is activated by hepatocyte nuclear factor 4alpha) [Shin 2006]
Inhibitors (-) in Mus musculus: p-chloromercuribenzoate [Fukuoka 2002]; mono (2-ethylhexyl) phthalate (93% inhibition of ACMSD activity in the presence of 3 mmol/l mono (2-ethyl hexyl) phthalate) [Fukuwatari 2004]; mono-n-butyl phthalate (15% inhibition of ACMSD activity in the presence of 3 mmol/l mono-n-butyl phthalate) [Fukuwatari 2004]; mono-n-hexyl phthalate (64% inhibition of ACMSD activity in the presence of 3 mmol/l mono-n-hexyl phthalate) [Fukuwatari 2004]; not inhibited by monoethyl phthalate [Fukuwatari 2004]; peroxisome proliferator-activated receptor alpha (gene expression is downregulated by activation of peroxisome proliferator-activated receptor alpha) [Shin 2006]; [4-chloro-6-(2,3-xylidino)-2-pyrimidinylthio]acetic acid (suppresses ACMSD activity) [Shin 2006]
Specific activity in Mus musculus: 3.07 micromol/h/g kidney, enzyme assay performed at 25°C, pH 8.0 and 50 mmol/l Tris-acetate buffer [Fukuwatari 2004]
Source tissue in Mus musculus: kidney [Fukuwatari 2004]; liver [Shin 2006]
Cloning in Mus musculus: cDNA cloning [Fukuoka 1999]
Application in Mus musculus: medicine (quinolinate, non-enzymatically derived from 2-amino-3-(3-oxoprop-2-enyl)-but-2-enedioate is a potent endogenous excitotoxin of neuronal cells, whose elevation in brain is implicated in the pathogenesis of various neurodegenerative disorders, ACMSD is the only known enzyme that can process ACMS to a benign catabolite and thus prevent the accumulation of quinolinate) [Fukuoka 2002]
Names used in Mus musculus: ACMSDase [Fukuoka 1999]; alpha-amino-beta-carboxymuconate-epsilon-semialdehyde decarboxylase [Fukuoka 1999, Fukuwatari 2004, Shin 2006]; ACMSD [Fukuoka 2002, Fukuwatari 2004, Shin 2006]

Protein in Felis catus: studied in [Nishizuka 1970, Ichiyama 1965]
Natural substrates and products in Felis catus: 2-amino-3-(3-oxoprop-1-en-1-yl)but-2-enedioate -> ? (enzyme is involved in the metabolism of the benzene ring) [Ichiyama 1965]
Substrates and products in Felis catus: 2-amino-3-(3-oxoprop-1-en-1-yl)but-2-enedioate -> 2-aminomuconate semialdehyde + CO2 [Nishizuka 1970, Ichiyama 1965]
Metals and ions in Felis catus: MgCl2 (slightly stimulates) [Nishizuka 1970]
Inhibitors (-) in Felis catus: CuSO4 [Nishizuka 1970, Ichiyama 1965]; EDTA [Nishizuka 1970]; HgCl2 [Nishizuka 1970, Ichiyama 1965]; NaF [Nishizuka 1970]; PCMB (inhibition is prevented by either reduced glutathione or caseine) [Nishizuka 1970, Ichiyama 1965]; 2-hydroxymuconate 6-semialdehyde [Ichiyama 1965]
KM in Felis catus: 0.001 mM for 2-amino-3-(3-oxoprop-1-en-1-yl)but-2-enedioate [Nishizuka 1970, Ichiyama 1965]
Source tissue in Felis catus: liver [Nishizuka 1970, Ichiyama 1965]
pH optimum in Felis catus: 6-9.5 [Nishizuka 1970, Ichiyama 1965]
pH stability in Felis catus: 6-9.5 (stable) [Nishizuka 1970, Ichiyama 1965]
Storage in Felis catus: -20°C, stable for several months [Nishizuka 1970, Ichiyama 1965]

Protein in Caenorhabditis elegans: nematode [Fukuoka 1999]
Natural substrates and products in Caenorhabditis elegans: 2-amino-3-(3-oxoprop-1-en-1-yl)but-2-enedioate -> 2-aminomuconate semialdehyde + CO2 (key enzyme in the regulation of the tryptophan-nicotinamide adenine dinucleotide pathway) [Fukuoka 1999]
Substrates and products in Caenorhabditis elegans: 2-amino-3-(3-oxoprop-1-en-1-yl)but-2-enedioate -> 2-aminomuconate semialdehyde + CO2 [Fukuoka 1999]
Cloning in Caenorhabditis elegans: cDNA cloning [Fukuoka 1999]
Names used in Caenorhabditis elegans: ACMSDase [Fukuoka 1999]; alpha-amino-beta-carboxymuconate-epsilon-semialdehyde decarboxylase [Fukuoka 1999]

Protein in Pseudomonas fluorescens KU-7: nbaD (Q83V25) [Muraki 2003]
Natural substrates and products in Pseudomonas fluorescens KU-7: 2-amino-3-(3-oxoprop-1-en-1-yl)but-2-enedioate -> 2-aminomuconate-6-semialdehyde + CO2 (2-nitrobenzoate degradation pathway) [Muraki 2003]
Substrates and products in Pseudomonas fluorescens KU-7: 2-amino-3-(3-oxoprop-1-en-1-yl)but-2-enedioate -> 2-aminomuconate-6-semialdehyde + CO2 [Muraki 2003]

Protein in Rattus norvegicus Wistar: Acmsd (Q8R5M5) (Wistar strain) [Tanabe 2002]
Natural substrates and products in Rattus norvegicus Wistar: 2-amino-3-(3-oxoprop-1-en-1-yl)but-2-enedioate -> 2-aminomuconate-6-semialdehyde + CO2 (important enzyme regulating tryptophan-niacin metabolism) [Tanabe 2002]
Substrates and products in Rattus norvegicus Wistar: 2-amino-3-(3-oxoprop-1-en-1-yl)but-2-enedioate -> 2-aminomuconate-6-semialdehyde + CO2 [Tanabe 2002]

Protein in Mus musculus ICR: Acmsd (Q8R519) (mouse, ICR strain) [Fukuoka 2002]
Natural substrates and products in Mus musculus ICR: 2-amino-3-(3-oxoprop-1-en-1-yl)but-2-enedioate -> 2-aminomuconate-6-semialdehyde + CO2 (tryptophan-niacine pathway) [Fukuoka 2002]
Substrates and products in Mus musculus ICR: 2-amino-3-(3-oxoprop-1-en-1-yl)but-2-enedioate -> 2-aminomuconate-6-semialdehyde + CO2 [Fukuoka 2002]

References:
[Nishizuka 1970] Nishizuka, Y.; Ichiyama, A.; Hayaishi, O. II. Picolinic carboxylase (cat liver) (alpha-amino-beta-carboxymuconic-epsilon-semialdehyde beta-decarboxylase) (1970), Methods Enzymol., 17A, 471-476.
[Ichiyama 1965] Ichiyama, A.; Nakamura, S.; Kawai, H.; Honjo, T.; Nishizuka, Y.; Hayaishi, O.; Senoh, S. Studies on the metabolism of the benzene ring of tryptophan in mammalian tissues II. Enzymic formation of alpha-aminomuconic acid from 3-hydroxyanthranilic acid (1965), J. Biol. Chem., 240, 740-749.
[Egashira 1996] Egashira, Y.; Kouhashi, H.; Ohta, T.; Sanada, H. Purification and properties of alpha-amino-beta-carboxymuconate-epsilon-semialdehyde decarboxylase (ACMSD), key enzyme of niacin synthesis from tryptophan, from hog kidney (1996), J. Nutr. Sci. Vitaminol., 42, 173-183.
[Fukuoka 1999] Fukuoka, S.; Tanabe, A.; Egashira, Y.; Sanada, H.; Shin, M.; Shibata, K. Identification of cDNAs encoding alpha-amino-beta-carboxymuconate-epsilon-semialdehyde decarboxylase (ACMSDase) (1999), Adv. Exp. Med. Biol., 467, 615-618.
[Muraki 2003] Muraki, T.; Taki, M.; Hasegawa, Y.; Iwaki, H.; Lau, P.C. Prokaryotic homologs of the eukaryotic 3-hydroxyanthranilate 3,4-dioxygenase and 2-amino-3-carboxymuconate-6-semialdehyde decarboxylase in the 2-nitrobenzoate degradation pathway of Pseudomonas fluorescens strain KU-7 (2003), Appl. Environ. Microbiol., 69, 1564-1572.
[Tanabe 2002] Tanabe, A.; Egashira, Y.; Fukuoka, S.; Shibata, K.; Sanada, H. Purification and molecular cloning of rat 2-amino-3-carboxymuconate-6-semialdehyde decarboxylase (2002), Biochem. J., 361, 567-575.
[Fukuoka 2002] Fukuoka, S.; Ishiguro, K.; Yanagihara, K.; Tanabe, A.; Egashira, Y.; Sanada, H.; Shibata, K. Identification and expression of a cDNA encoding human alpha-amino-beta-carboxymuconate-epsilon-semialdehyde decarboxylase (ACMSD). A key enzyme for the tryptophan-niacine pathway and "quinolinate hypothesis" (2002), J. Biol. Chem., 277, 35162-35167.
[Fukuwatari 2004] Fukuwatari, T.; Ohsaki, S.; Fukuoka, S.; Sasaki, R.; Shibata, K. Phthalate esters enhance quinolinate production by inhibiting alpha-amino-beta-carboxymuconate-epsilon-semialdehyde decarboxylase (ACMSD), a key enzyme of the tryptophan pathway (2004), Toxicol. Sci., 81, 302-308.
[Shin 2006] Shin, M.; Kim, I.; Inoue, Y.; Kimura, S.; Gonzalez, F.J. Regulation of mouse hepatic alpha-amino-beta-carboxymuconate-epsilon-semialdehyde decarboxylase, a key enzyme in the tryptophan-nicotinamide adenine dinucleotide pathway, by hepatocyte nuclear factor 4alpha and peroxisome proliferator-activated receptor alpha (2006), Mol. Pharmacol., 70, 1281-1290.